Text mining of the figure suggests these Homo sapiens genes: IGF1, MAP2K1, MAP2K2, PIK3CA, PIK3CG, PIK3R3, PIK3R4, PIK3CB, PIK3CD, PIK3R5, PIK3R6, AKT2, AKT3, AKT1, VEGFD, VEGFB, PGF, VEGFA, VEGFC

Caption: Schematic representation of the function of miR-142-5p and IGF1/IGF1R-mediated signaling pathway axis in the progression of DR.HG-induced DR pathological state suppressed miR-142-5p expression which targets IGF1/IGF1R. IGF1 disinhibited when miR-142-5p restrained under HG condition and thus activating PI3K/AKT and MEK/ERK1/2 signaling pathway, therefore initiating VEGF transcription and cell proliferation.
Paper: miR-142-5p regulates the progression of diabetic retinopathy by targeting IGF1. Xiuming Liu, et al. Int J Immunopathol Pharmacol. 2020 Jan-Dec;34:2058738420909041. PMC7052454, F7
Pathway figure: Function of miR-142-5p and IGF1/IGF1R-mediated signaling pathway axis in the progression of DR.HG-induced DR pathological state suppressed miR-142-5p expression which targets IGF1/IGF1R
